Curated chemical-gene interactions, Comparative Toxicogenomics Database
Organism: Canis lupus familiaris

The compound results in decreased activity of protein:
- ACHE, BCHE (PMID 16915560)

Interactions in context:
- [Obidoxime Chloride co-treated with Atropine] inhibits the reaction [the compound results in decreased activity of ACHE protein] (PMID 16915560)

Compound: Soman (MeSH D012999)
